Pathway: AMP biosynthesis via de novo pathway
Organism: Listeria welshimeri serovar 6b (strain ATCC 35897 / DSM 20650 / CCUG 15529 / CIP 8149 / NCTC 11857 / SLCC 5334 / V8)

Class: Purine metabolism

Sub-pathway: AMP from IMP
Step 1 of 2: Adenylosuccinate synthetase, gene purA (lwe0046), UniProt A0AEN2, EC 6.3.4.4
  IMP + L-aspartate + GTP = N(6)-(1,2-dicarboxyethyl)-AMP + GDP + phosphate + 2 H(+) [RHEA:15753]
  Cofactors: Mg(2+)
  Location: Cytoplasm
  Evidence for the pathway: by sequence model
